# malonate decarboxylase alpha subunit
KEGG ortholog K13929
Symbol: mdcA
EC: 2.3.1.187

Reactions catalysed
* Acetyl-[acyl-carrier protein] + Malonate <=> Malonyl-[acyl-carrier protein] + Acetate (R08944)

Functional classification
* KEGG Orthology (KO) > Brite Hierarchies > Protein families: signaling and cellular processes > Transporters
* Enzymes > 2. Transferases > 2.3  Acyltransferases > 2.3.1  Transferring groups other than aminoacyl groups > 2.3.1.187  acetyl-S-ACP:malonate ACP transferase
* Transporters > Other transporters > Primary active transporters

Genes in model organisms
* Pseudomonas aeruginosa PAO1: mdcA

Cross-references
* TC: 3.B.1.1.4

References
* Hoenke S et al. Sequence of a gene cluster from Klebsiella pneumoniae encoding malonate decarboxylase and expression of the enzyme in Escherichia coli. Eur J Biochem 246:530-8 (1997) PMID:9208947
